yebF
Escherichia coli K-12 MG1655, RegulonDB 14.5

Location: 1930034-1930390, reverse strand
Promoter sequences: the transcription start is the capital letter

Genes in order:
1. yebF (b1847): secreted protein YebF

Transcription units:
- yebF; activated by ppGpp. Weak evidence, PMID 29468195, 20718955.
